OptFlux repository model iCM925: genome-scale metabolic model of an organism that the file does not name

The model has 938 reactions, 900 metabolites and 927 genes. Metabolites by compartment: cytoplasm 821, extracellular 79.

Subsystems (reactions, genes):
- Transport Reaction: 68, 189
- Purine metabolism: 62, 48
- Pyrimidine metabolism: 61, 49
- Porphyrin and chlorophyll metabolism: 42, 26
- Terpenoid backbone biosynthesis: 26, 13
- Arginine and proline metabolism: 25, 26
- Cysteine and methionine metabolism: 24, 30
- Pentose and glucuronate interconversions: 20, 28
- Phenylalanine, tyrosine and tryptophan biosynthesis: 20, 24
- Galactose metabolism: 19, 14
- Exchange Reaction: 19, 0
- Amino sugar and nucleotide sugar metabolism: 18, 16
- Folate biosynthesis: 18, 12
- Nicotinate and nicotinamide metabolism: 18, 13
- Pyruvate metabolism: 17, 20
- Butanoate metabolism: 15, 24
- Glycine, serine and threonine metabolism: 14, 14
- Lysine biosynthesis: 14, 16
- Glycerophospholipid metabolism: 14, 10
- Pantothenate and CoA biosynthesis: 12, 12
- Fructose and mannose metabolism: 12, 16
- Starch and sucrose metabolism: 11, 19
- Biomass Synthesis: 11, 0
- Histidine metabolism: 11, 13
- Unassigned: 10, 25
- Valine, leucine and isoleucine biosynthesis: 10, 11
- Riboflavin metabolism: 10, 19
- Drug metabolism - other enzymes: 10, 13
- Pentose phosphate pathway: 10, 16
- Fatty acid biosynthesis (lumped): 9, 0
- Peptidoglycan biosynthesis: 9, 10
- Glyoxylate and dicarboxylate metabolism: 9, 9
- Glycolysis / Gluconeogenesis: 8, 14
- Fatty acid metabolism: 8, 5
- Nitrogen metabolism: 8, 18
- Thiamine metabolism: 8, 8
- Vitamin B6 metabolism: 7, 5
- Glycerolipid metabolism: 7, 9
- Valine, leucine and isoleucine degradation: 6, 5
- Ubiquinone and other terpenoid-quinone biosynthesis: 6, 5
- Secondary bile acid biosynthesis: 6, 1
- Alternate Carbon Metabolism: 6, 12
- Citrate cycle (TCA cycle): 5, 5
- Propanoate metabolism: 4, 6
- Fatty acid biosynthesis: 4, 6
- One carbon pool by folate: 4, 5
- Glutathione metabolism: 4, 5
- Alanine, aspartate and glutamate metabolism: 4, 5
- Inositol phosphate metabolism: 4, 3
- Carbon fixation in photosynthetic organisms: 4, 11
- Alanine, aspartate and glutamate metabolism /// Purine metabolism: 3, 4
- Sulfur metabolism: 3, 4
- Biotin metabolism: 3, 4
- Drug metabolism - cytochrome P450: 3, 1
- Glycine, serine and threonine metabolism /// Lysine biosynthesis: 3, 3
- Selenoamino acid metabolism: 3, 6
- Alanine, aspartate and glutamate metabolism /// Nitrogen metabolism: 3, 5
- Canavanine biosynthesis: 3, 5
- Cysteine and methionine metabolism /// Sulfur metabolism: 3, 7
- H2 Synthesis: 3, 4
- Glyoxylate and dicarboxylate metabolism /// One carbon pool by folate: 3, 2
- Polyketide sugar unit biosynthesis /// Streptomycin biosynthesis: 3, 6
- D-Glutamine and D-glutamate metabolism /// Peptidoglycan biosynthesis: 3, 4
- Amino sugar and nucleotide sugar metabolism /// Fructose and mannose metabolism: 3, 5
- Phenylalanine metabolism: 3, 4
- Amino sugar and nucleotide sugar metabolism /// Peptidoglycan biosynthesis: 3, 4
- Streptomycin biosynthesis: 2, 4
- Tryptophan metabolism: 2, 2
- Tyrosine metabolism: 2, 2
- Benzoate degradation via hydroxylation: 2, 5
- Valine, Leucine, and Isoleucine Metabolism: 2, 2
- Purine metabolism /// Sulfur metabolism: 2, 2
- Phosphonate and phosphinate metabolism: 2, 2
- D-Alanine metabolism: 2, 11
- Glycolysis / Gluconeogenesis /// Pyruvate metabolism: 2, 5
- Lysine degradation: 2, 2
- Alanine, aspartate and glutamate metabolism /// Arginine and proline metabolism: 2, 2
- Pantothenate and CoA biosynthesis /// beta-Alanine metabolism: 2, 2
- Alanine, aspartate and glutamate metabolism /// Pyrimidine metabolism: 2, 4
- Limonene and pinene degradation: 2, 2
- Glycerophospholipid metabolism /// Glycine, serine and threonine metabolism: 2, 2
- Glycerolipid metabolism /// Glycerophospholipid metabolism: 2, 1
- Folate biosynthesis /// One carbon pool by folate: 2, 2
- Pantothenate and CoA biosynthesis /// Pyrimidine metabolism /// beta-Alanine metabolism: 2, 3
- RNA degradation: 2, 1
- Citrate cycle (TCA cycle) /// Oxidative phosphorylation: 2, 1
- Amino sugar and nucleotide sugar metabolism /// Galactose metabolism: 2, 4
- Arachidonic acid metabolism: 2, 2
- Valine, leucine and isoleucine biosynthesis /// Valine, leucine and isoleucine degradation: 2, 2
- Methane metabolism /// One carbon pool by folate: 2, 1
- Oxidative phosphorylation: 2, 4
- Porphyrin and chlorophyll metabolism /// Riboflavin metabolism: 2, 2
- Pentose phosphate pathway /// Purine metabolism: 2, 4
- Novobiocin biosynthesis /// Phenylalanine, tyrosine and tryptophan biosynthesis: 2, 3
- Carbon fixation in photosynthetic organisms /// Pentose phosphate pathway: 2, 10
- Lysine biosynthesis /// Peptidoglycan biosynthesis: 2, 3
- Sphingolipid metabolism: 1, 1
- Lysine biosynthesis /// Lysine degradation: 1, 1
- Arginine and proline metabolism /// beta-Alanine metabolism: 1, 1
- Benzoate degradation via CoA ligation /// Butanoate metabolism /// Fatty acid metabolism /// Lysine degradation /// Propanoate metabolism /// Pyruvate metabolism /// Synthesis and degradation of ketone bodies /// Tryptophan metabolism /// Valine, leucine and isoleucine degradation: 1, 2
- Propanoate metabolism /// Pyruvate metabolism: 1, 4
- Pantothenate and CoA biosynthesis /// C5-Branched dibasic acid metabolism: 1, 4
- Citrate cycle (TCA cycle) /// Glyoxylate and dicarboxylate metabolism: 1, 1
- Propanoate metabolism /// Synthesis and degradation of ketone bodies: 1, 1
- Cysteine and methionine metabolism /// Arginine and proline metabolism: 1, 1
- D-Alanine metabolism /// Peptidoglycan biosynthesis: 1, 1
- Arginine and proline metabolism /// Atrazine degradation: 1, 2
- Styrene degradation: 1, 2
- beta-Alanine metabolism /// Propanoate metabolism: 1, 1
- Alanine, aspartate and glutamate metabolism /// Cyanoamino acid metabolism /// Nitrogen metabolism: 1, 1
- Glycine, serine and threonine metabolism /// Lysine biosynthesis /// Cysteine and methionine metabolism: 1, 2
- Primary bile acid biosynthesis: 1, 1
- Phenylpropanoid biosynthesis: 1, 3
- Benzoate degradation via CoA ligation: 1, 1
- Arginine and proline metabolism /// Nitrogen metabolism /// Purine metabolism: 1, 1
- Cysteine and methionine metabolism /// Glycine, serine and threonine metabolism /// Nitrogen metabolism: 1, 1
- Cysteine and methionine metabolism /// Glycine, serine and threonine metabolism: 1, 1
- Pentose and glucuronate interconversions /// Pentose phosphate pathway: 1, 2
- Pyrimidine metabolism /// beta-Alanine metabolism /// Pantothenate and CoA biosynthesis: 1, 1
- Benzoate degradation via CoA ligation /// Butanoate metabolism /// Fatty acid metabolism /// Lysine degradation /// Tryptophan metabolism: 1, 2
- Atrazine degradation: 1, 1
- Glyoxylate and dicarboxylate metabolism /// Methane metabolism: 1, 2
- Methane metabolism: 1, 1
- Glyoxylate and dicarboxylate metabolism /// Tryptophan metabolism: 1, 2
- Cysteine and methionine metabolism /// Glyoxylate and dicarboxylate metabolism: 1, 1
- Butirosin and neomycin biosynthesis /// Porphyrin and chlorophyll metabolism: 1, 14
- Galactose metabolism /// Amino sugar and nucleotide sugar metabolism /// Pentose and glucuronate interconversions /// Starch and sucrose metabolism: 1, 2
- One carbon pool by folate /// Purine metabolism: 1, 1
- Purine and Pyrimidine Biosynthesis: 1, 1
- Cofactor and Prosthetic Group Biosynthesis: 1, 1
- Amino sugar and nucleotide sugar metabolism /// Alanine, aspartate and glutamate metabolism: 1, 3
- Cyanoamino acid metabolism /// Glycine, serine and threonine metabolism /// Methane metabolism /// One carbon pool by folate: 1, 1
- Alanine, aspartate and glutamate metabolism /// Nitrogen metabolism /// Arginine and proline metabolism: 1, 2
- Glycerolipid metabolism /// Glycine, serine and threonine metabolism /// Glyoxylate and dicarboxylate metabolism: 1, 1
- Glutathione metabolism /// Pentose phosphate pathway: 1, 1
- Fatty acid metabolism /// Lysine degradation /// Tryptophan metabolism /// Butanoate metabolism: 1, 1
- Benzoate degradation via CoA ligation /// Butanoate metabolism: 1, 1
- Lysine biosynthesis /// Pyruvate metabolism: 1, 2
- Amino sugar and nucleotide sugar metabolism /// Fructose and mannose metabolism /// Starch and sucrose metabolism: 1, 3
- 1- and 2-Methylnaphthalene degradation: 1, 1
- Tyrosine metabolism /// Isoquinoline alkaloid biosynthesis: 1, 1
- Glycine, serine and threonine metabolism /// Glyoxylate and dicarboxylate metabolism: 1, 1
- Glutathione metabolism /// Reductive carboxylate cycle (CO2 fixation): 1, 1
- Streptomycin biosynthesis /// Inositol phosphate metabolism: 1, 2
- Pyruvate metabolism /// Valine, leucine and isoleucine biosynthesis: 1, 3
- Lysine degradation /// Tropane, piperidine and pyridine alkaloid biosynthesis: 1, 1
- Fructose and mannose metabolism /// Amino sugar and nucleotide sugar metabolism: 1, 1
- Carbon fixation in photosynthetic organisms /// Citrate cycle (TCA cycle) /// Pyruvate metabolism /// Reductive carboxylate cycle (CO2 fixation) /// Glyoxylate and dicarboxylate metabolism: 1, 1
- 3-Chloroacrylic acid degradation: 1, 1
- Citrate cycle (TCA cycle) /// Pyruvate metabolism: 1, 1
- Fructose and mannose metabolism /// Glycolysis / Gluconeogenesis /// Pentose phosphate pathway: 1, 2
- Butanoate metabolism /// Pyruvate metabolism: 1, 5
- Glycolysis / Gluconeogenesis /// Pentose phosphate pathway /// Starch and sucrose metabolism /// Amino sugar and nucleotide sugar metabolism: 1, 1
- Carbon fixation in photosynthetic organisms /// Glycolysis / Gluconeogenesis: 1, 1
- Amino sugar and nucleotide sugar metabolism /// Galactose metabolism /// Glycolysis / Gluconeogenesis /// Starch and sucrose metabolism: 1, 1
- Phenylalanine metabolism /// Phenylalanine, tyrosine and tryptophan biosynthesis: 1, 4
- Butanoate metabolism /// Citrate cycle (TCA cycle) /// Glycolysis / Gluconeogenesis /// Pyruvate metabolism /// Reductive carboxylate cycle (CO2 fixation): 1, 3
- Carbon fixation in photosynthetic organisms /// Citrate cycle (TCA cycle) /// Glycolysis / Gluconeogenesis /// Pyruvate metabolism: 1, 1
- Carbon fixation in photosynthetic organisms /// Pyruvate metabolism: 1, 1
- Pyruvate metabolism /// Reductive carboxylate cycle (CO2 fixation): 1, 4
- Propanoate metabolism /// beta-Alanine metabolism: 1, 2
- Propanoate metabolism /// Pyruvate metabolism /// Taurine and hypotaurine metabolism: 1, 2
- Carbon fixation in photosynthetic organisms /// Glycolysis / Gluconeogenesis /// Purine metabolism /// Pyruvate metabolism: 1, 3
- Carbon fixation in photosynthetic organisms /// Pentose and glucuronate interconversions /// Pentose phosphate pathway: 1, 4
- Arginine and proline metabolism /// Cysteine and methionine metabolism /// Glutathione metabolism /// Cysteine and methionine metabolism: 1, 1
- beta-Alanine metabolism: 1, 1
- Butanoate metabolism /// Valine, leucine and isoleucine biosynthesis: 1, 4
- Biosynthesis of vancomycin group antibiotics /// Polyketide sugar unit biosynthesis /// Streptomycin biosynthesis: 1, 2
- Glycine, serine and threonine metabolism /// Valine, leucine and isoleucine biosynthesis: 1, 1
- One carbon pool by folate /// Pyrimidine metabolism: 1, 1
- Fructose and mannose metabolism /// Glycolysis / Gluconeogenesis /// Inositol phosphate metabolism: 1, 1
- Lipopolysaccharide biosynthesis: 1, 1
- Ascorbate and aldarate metabolism /// Pentose and glucuronate interconversions /// Starch and sucrose metabolism: 1, 3
- Galactose metabolism /// Amino sugar and nucleotide sugar metabolism: 1, 1
- Pantothenate and CoA biosynthesis /// Valine, leucine and isoleucine biosynthesis /// Valine, leucine and isoleucine degradation: 1, 2

Biomass reaction biomass: 40 atp + 0.0432 carbo_met + 0.026 dna_met + 40 h2o + 0.1008 peptido_met + 0.076 plipid_met + 0.5284 protein_met + 0.0655 rna_met + 0.1106 teich_met + 0.0495 trace_met => 40 adp + 40 pi